A KEGG ortholog group

[Reactions catalysed]
* (3Z)-Phytochromobilin + 2 Oxidized ferredoxin <=> Biliverdin + 2 Reduced ferredoxin (R03678)

[Pathways]
* Porphyrin metabolism (map00860)
* Biosynthesis of secondary metabolites (map01110)

[Functional classification]
* Enzymes > 1. Oxidoreductases > 1.3  Acting on the CH-CH group of donors > 1.3.7  With an iron-sulfur protein as acceptor > 1.3.7.4  this ortholog

Name of this ortholog: phytochromobilin:ferredoxin oxidoreductase
KEGG ortholog K08101
Symbol: HY2
EC: 1.3.7.4

[Genes in model organisms]
* Arabidopsis thaliana (thale cress): HY2
* Oryza sativa japonica (Japanese rice): 4325761

[Cross-references]
* GO: 0050619

[References]
* Frankenberg N et al. Functional genomic analysis of the HY2 family of ferredoxin-dependent bilin reductases from oxygenic photosynthetic organisms. Plant Cell 13:965-78 (2001) doi:10.1105/tpc.13.4.965
* Kohchi T et al. The Arabidopsis HY2 gene encodes phytochromobilin synthase, a ferredoxin-dependent biliverdin reductase. Plant Cell 13:425-36 (2001) doi:10.1105/tpc.13.2.425
